pyridoxal 5'-phosphate biosynthesis I

Organism: Escherichia coli K-12 MG1655
Source: EcoCyc 27.1

Identifier: PYRIDOXSYN-PWY
Synonyms: vitamin B6 biosynthesis; deoxyxylulose-dependent pyridoxal 5'-phosphate biosynthesis
Pathway class: Vitamin B6 Biosynthesis
Part of: superpathway of pyridoxal 5'-phosphate biosynthesis and salvage
Linked pathways: D-erythrose 4-phosphate -> pentose phosphate pathway (non-oxidative branch) I
Evidence: experimental
References: PMID 2121717, 7928977

Summary:
General Background

Pyridoxal 5'-phosphate (PLP) is the biochemically active form of pyridoxine 5'-phosphate (PNP) or vitamin B6. PLP is an essential cofactor of numerous metabolic enzymes, predominantly in amino acid metabolism. It is one of the most versatile cofactors that participates in transamination, decarboxylation, racemization, Cα-Cβ cleavage and α-β elimination reactions. This vitamin has a role in numerous human body functions ranging from modulation of hormone function to its recent discovery as a potent antioxidant. Its de novo biosynthesis occurs only in bacteria, fungi and plants, making it an essential nutrient in the human diet.

About This Pathway

The biosynthesis of this vitamin was thoroughly studied in E. coli and involves two branches with seven enzymatic steps. In one branch, the sequential action of the enzymes Epd, PdxB and SerC results in the convesrion of erythrose 4-phosphate into 4-phosphohydroxy-L-threonine. The latter then undergoes oxidation and decarboxylation by PdxA to form 3-hydroxy-1-aminoacetone phosphate. In the other branch, deoxyxylulose 5-phosphate (DXP) is derived from glyceraldehyde 3-phosphate (GAP) and pyruvate by the action of Dxs. The products of the two branches, i.e. 3-hydroxy-1-aminoacetone phosphate and DXP, are then condensed by PdxJ to form PNP, which enters the salvage pathway to undergo oxidation by PdxH to form the PLP cofactor.

From the six pdx genes, two of them, epd and serC, are involved in other metabolic processes, but pdxA, pdxB, pdxJ and pdxH are unique for PLP biosynthesis [PMID 1537800]. PdxJ, the PNP synthase is the key ezyme that catalyzes a multistep ring closure yielding PNP and inorganic phosphate (Pi). This is the last step in the de novo synthetic pathway.

An alternative and recently discovered DXP-independent pathway for PNP biosynthesis begins with glutamine in other micro-organisms and is very similar both structurally and mechanistically to the one in E. coli. 

This topic has been reviewed in [PMID 17822383, 15242009, 12686115].

Steps:
1. D-erythrose 4-phosphate + H2O + NAD+ => 4-phospho-D-erythronate + NADH + 2 H+ (EC 1.2.1.72; ERYTH4PDEHYDROG-RXN)
   enzyme: D-erythrose-4-phosphate dehydrogenase, encoded by epd (b2927); inhibited by pyridoxal 5'-phosphate; Km D-erythrose 4-phosphate 510 µM, NAD+ 800 µM, NAD+ 74 µM, D-erythrose 4-phosphate 960 µM; kcat D-erythrose 4-phosphate 200 /s, NAD+ 20 /s, NAD+ 169 /s; evidence: experimental, PMID 7751290
2. 4-phospho-D-erythronate + NAD+ => H+ + (3R)-3-hydroxy-2-oxo-4 phosphonooxybutanoate + NADH (EC 1.1.1.290; ERYTHRON4PDEHYDROG-RXN)
   enzyme: erythronate-4-phosphate dehydrogenase, encoded by pdxB (b2320); cofactors: NAD+; Km 4-phospho-D-erythronate 2.9 µM; kcat 4-phospho-D-erythronate 1.4 /s; evidence: experimental, PMID 7751290, 20831184
3. (3R)-3-hydroxy-2-oxo-4 phosphonooxybutanoate + L-glutamate <=> 4-phospho-hydroxy-L-threonine + 2-oxoglutarate (EC 2.6.1.52; PSERTRANSAMPYR-RXN)
   enzyme: phosphohydroxythreonine aminotransferase, encoded by serC (b0907); cofactors: pyridoxal 5'-phosphate; Km 4-phospho-hydroxy-L-threonine 110 µM; evidence: experimental, PMID 8706854
4. 4-phospho-hydroxy-L-threonine + NAD+ => 3-amino-1-hydroxyacetone 1-phosphate + CO2 + NADH (EC 1.1.1.262; RXN-13179)
   enzyme: 4-hydroxythreonine-4-phosphate dehydrogenase, encoded by pdxA (b0052); cofactors: Zn2+; Km 4-phospho-hydroxy-L-threonine 85 µM; kcat 4-phospho-hydroxy-L-threonine 1.66 /s, 4-phospho-hydroxy-L-threonine 1.4 /s; evidence: experimental, PMID 10225425, 15026039
5. pyruvate + D-glyceraldehyde 3-phosphate + H+ => CO2 + 1-deoxy-D-xylulose 5-phosphate (EC 2.2.1.7; DXS-RXN)
   enzyme: 1-deoxy-D-xylulose-5-phosphate synthase, encoded by dxs (b0420); cofactors: thiamine diphosphate; inhibited by fluoropyruvate (competitive), methyl-acetylphosphonate (competitive); Km D-glyceraldehyde 3-phosphate 28 µM, pyruvate 48.7 µM, D-glyceraldehyde 3-phosphate 23.5 µM, pyruvate 2900 µM, pyruvate 1100 µM, D-glyceraldehyde 3-phosphate 226 µM, D-glyceraldehyde 3-phosphate 240 µM, pyruvate 96 µM; kcat D-glyceraldehyde 3-phosphate 1.7 /s, pyruvate 2.56 /s, pyruvate 4.1 /s; evidence: experimental, PMID 12597635, 9371765, 10648511, 9482846, 11520037, 21878632, 23824585. Note: The kinetic constants vary under different buffer conditions [PMID 19778006, 21878632].  The thiamine diphosphate analog 2'-methoxythiamin diphosphate (MeOThDP) can support low levels of enzymatic activity in place of ThDP [PMID 26813608].
6. 3-amino-1-hydroxyacetone 1-phosphate + 1-deoxy-D-xylulose 5-phosphate => H+ + pyridoxine 5'-phosphate + phosphate + 2 H2O (EC 2.6.99.2; PDXJ-RXN)
   enzyme: pyridoxine 5'-phosphate synthase, encoded by pdxJ (b2564); evidence: experimental, PMID 10225425
   follows step 4
7. oxygen + pyridoxine 5'-phosphate => hydrogen peroxide + pyridoxal 5'-phosphate (EC 1.4.3.5; PNPOXI-RXN)
   enzyme: pyridoxine 5'-phosphate oxidase, encoded by pdxH (b1638); cofactors: FMN; inhibited by 4-deoxypyridoxine 5'-phosphate (competitive), pyridoxal 5'-phosphate (mixed), pyridoxal 5'-phosphate (competitive), pyridoxine 5'-phosphate; Km pyridoxine 5'-phosphate 1.6 µM, pyridoxine 5'-phosphate 0.3 µM, pyridoxine 5'-phosphate 368 µM, pyridoxine 5'-phosphate 2 µM; kcat pyridoxine 5'-phosphate 0.25 /s, pyridoxine 5'-phosphate 0.13 /s, pyridoxine 5'-phosphate 0.3 /s, pyridoxine 5'-phosphate 33 /s, pyridoxine 5'-phosphate 1.72 /s; evidence: experimental, PMID 14342514, 13778735, 7860596, 7696318, 9693059, 11786019, 31484724, 34019876. Note: The differences in the kinetic data reported by different authors may be due to differences in activities of the tagged enzymes that were used.

Genes (7): epd, pdxB, serC, pdxA, dxs, pdxJ, pdxH
